demethylchlordimeform
Mus musculus, Comparative Toxicogenomics Database, MeSH C011741

Interactions in context:
- demethylchlordimeform inhibits the reaction [Spiperone binds to DRD2 protein] (PMID 2833825)
